Heme biosynthetic pathway
Liver Transplantation in the Management of Porphyria. Ashwani K. Singal, et al. Hepatology. ;60(3):1082-1089. PMC4498564, F1

The heme biosynthetic pathway. Reactions shown above the dashed line take place in the mitochondrion, whereas those below this line occur in the cytosol. At every step of the pathway, corresponding porphyria from the respective deficient enzyme is mentioned in italics and in rectangles. ALAS, aminolevulinic acid synthase; EPP, erythropoietic protoporphyria; ALAD, ALA dehydratase; ADP, ALAD-deficient porphyria; PBGD, porphobilinogen deaminase; AIP, acute intermittent porphyria; UROS, uroporphyrinogen III synthase; CEP, congenital erythropoietic porphyria; UROD, uroporphyrinogen III decarboxylase; PCT, porphyria cutanea tarda; CPO, coproporphyrinogen oxidase; HCP, hereditary coproporphyria; PPO, protoporphyrinogen oxidase; VP, variegate porphyria; FECH, ferrochelatase. Hepatoerythropoietic porphyria is the result of autosomal recessive UROD mutation with severe deficiency of UROD in liver and RBCs and causes the same phenotype as PCT with onset of disease in childhood. *ALAS, rate-limiting enzyme in heme biosynthesis has 2 isoforms: ALAS-1 is the general form present in all cells, and ALAS2 is the erythroid-specific variant present only in RBCs. †X-linked EPP is caused by a gain-of-function mutation in ALAS2. EPP is also caused by mutations in FECH.

Text mining of the figure suggests these Homo sapiens genes: FECH, CPO, ALAD, AIP, UROS
